N(6)-(1-hydroxy-2-oxoethyl)-L-lysyl-[protein] (cpd42782) in ModelSEED biochemistry

Formed in:
- Glyoxal + L-lysyl-[protein] <=> N(6)-(1-hydroxy-2-oxoethyl)-L-lysyl-[protein] (rxn54243)
Consumed in:
- H2O + N(6)-(1-hydroxy-2-oxoethyl)-L-lysyl-[protein] <=> H+ + Glycolate + L-lysyl-[protein] (rxn54240)